Pathway figure: MiR-33a-5p/CROT axis mediates ovarian cancer cell behaviors and chemoresistance via the regulation of the TGFB signal pathway
Paper: The miR-33a-5p/CROT axis mediates ovarian cancer cell behaviors and chemoresistance via the regulation of the TGF-β signal pathway. Xin Li, et al. Front Endocrinol (Lausanne). 2022;13:950345. PMC9478117, F8
Automatic matches of the figure's words to Homo sapiens gene names (unchecked): CROT, SMAD4, SMAD2, TGFBR2, TGFBR1

Caption: Schematic model illustrates the regulatory mechanism of the miR-33a-5p/CROT axis mediating ovarian cancer cell behaviors and chemoresistance via the regulation of the TGF-β signal pathway.
